chloroxoquinoline
Rattus norvegicus, Comparative Toxicogenomics Database, MeSH C543063

Chloroxoquinoline results in increased expression of mRNA:
- Cyp1a2, Cyp3a23-3a1 (PMID 26397835)
